Reaction: 8 hexacosanoyl-CoA (MNXM1103880) [side 1] + 5 CoA (MNXM727276) [side 2] = 13 R group 5 Coenzyme A (MNXM162709) [side 1]
Not balanced or not checked. Transport between compartments.

The same reaction in each source database:
- BiGG: 1.625 R group 5 Coenzyme A [cytosol] = 0.625 Coenzyme A [mitochondrion] + Hexacosanoyl CoA  n C260CoA  C47H82N7O17P3S [cytosol]

Names: R group artificial flux

Source identifiers: BiGG ARTFR52_cho
MetaNetX MNXR142662
